# 4-Fluorobenzoate
KEGG compound C02371
Also called: 4-Fluorobenzoic acid

[Properties]
Formula: C7H5FO2
Exact mass: 140.0274
Mol weight: 140.11

[Reactions]
4-Fluorobenzoate + NADH + H+ + Oxygen <=> 4-Fluorocyclohexadiene-cis,cis-1,2-diol-1-carboxylate + NAD+ (R08110, EC 1.14.12.10)
4-Fluorobenzoate + CoA + ATP <=> 4-Fluorobenzoyl-CoA + AMP + Diphosphate (R08117, EC 6.2.1.33)

[Pathways]
Fluorobenzoate degradation (map00364)
Metabolic pathways (map01100)
Microbial metabolism in diverse environments (map01120)
Degradation of aromatic compounds (map01220)

[Cross-references]
CAS: 456-22-4
PubChem: 5413
ChEBI: 20364 27893
PDB-CCD: 1Y6[PDBj]
J-GLOBAL: J43.545G
